Increased, cholestasis leads to prolonged, elevation of serun CCK
Key event relationship 1100, AOP-Wiki
Upstream event: Increased, cholestasis
Downstream event: prolonged, elevation of serun CCK

Part of:
- PPARalpha activation leading to pancreatic acinar tumors in the rat and mouse (AOP 166)